Causal activity model. Organism: Homo sapiens.

1. ubiquitin protein ligase activity, enabled by TRAF2 [PMID 28489822]
   input: MLST8 [PMID 28489822]
   part of: TORC2 complex disassembly (part of TORC1 complex assembly (part of protein K63-linked ubiquitination)) [PMID 28489822]
   directly negatively regulates (-) step 4 (TORC2 complex protein serine/threonine kinase activity) [PMID 28489822]
   directly positively regulates (+) step 3 (TORC1 complex protein serine/threonine kinase activity) [PMID 28489822]

2. cysteine-type deubiquitinase activity, enabled by OTUD7B [PMID 28489822]
   input: MLST8 [PMID 28489822]
   part of: positive regulation of TORC2 signaling (part of negative regulation of TORC1 signaling (part of protein K63-linked deubiquitination)) [PMID 28489822]
   directly negatively regulates (-) step 3 (TORC1 complex protein serine/threonine kinase activity) [PMID 28489822]
   directly positively regulates (+) step 4 (TORC2 complex protein serine/threonine kinase activity) [PMID 28489822]

3. protein serine/threonine kinase activity, enabled by TORC1 complex (made of MLST8, MTOR, RPTOR) [PMID 18372248]
   part of: TORC1 signaling [PMID 26678875]

4. protein serine/threonine kinase activity, enabled by TORC2 complex (made of MAPKAP1, MLST8, MTOR, RICTOR) [PMID 35926713]
   part of: TORC2 signaling [PMID 35926713]

Gene products: MAPKAP1, MLST8, MTOR, OTUD7B, RICTOR, RPTOR, TRAF2

Model: TRAF2 and OTUD7B regulate assembly and disassembly of mTORC1 and mTORC2 by mediating ubiquitination and deubiquitination of MLST8, respectively (Human).